Pathway figure: Hypothetical signaling pathways by which Beta-catenin might integrate cell adhesion, cell cycle, and apoptosis
Paper: Exogenous Expression of β-Catenin Regulates Contact Inhibition, Anchorage-Independent Growth, Anoikis, and Radiation-Induced Cell Cycle Arrest. Keith Orford, et al. J Cell Biol. 1999 Aug 23;146(4):855-868. PMC2156133, F9

Caption: Hypothetical signaling pathways by which β-catenin might integrate cell adhesion, cell cycle, and apoptosis. A, The individual regulatory relationships depicted by unbroken arrows and blockades have been demonstrated in various published reports. However, these signaling pathways have never been demonstrated in their entirety within a single experimental system. The broken blockades are hypothetical regulatory events suggested in the present report. Integrin-activated FAK activity may regulate β-catenin signaling by two different pathways. In both cases, two sequential negative regulatory interactions downstream of FAK may result in the activation of β-catenin signaling. By a parallel pathway, ILK can regulate the activities of PKB and GSK-3β, as well as upregulate the expression of the transcription factor LEF-1. Together, β-catenin and LEF-1 might stimulate the G1/S transition in the cell cycle (possibly via c-myc) and inhibit p53-mediated apoptosis. The inhibition of apoptosis may be through direct modulation of p53 action or through a parallel antiapoptotic pathway. The role of p53 in β-catenin–mediated signaling is speculative. B, β-catenin may regulate the cell cycle by two separate mechanisms: 1, β-catenin can stimulate the expression of c-myc, which is a strong stimulator of cell cycle progression; 2, the G1/S transition represents an important decision-point for the cell. It is known that this transition requires the presence of survival factors. In their absence, the cell chooses apoptosis over proliferation. β-Catenin may regulate the G1/S transition as a survival factor functioning to permit cell cycle progression by preventing apoptosis.
